Curated chemical-gene interactions, Comparative Toxicogenomics Database
Organism: Mus musculus

Interactions in context:
- [LIPC gene mutant form co-treated with LIPG gene mutant form] results in decreased abundance of the compound (PMID 24777581)
- LIPC gene mutant form results in decreased abundance of the compound (PMID 24777581)
- LIPG gene mutant form results in decreased abundance of the compound (PMID 24777581)

Compound: diolein (MeSH C013965)
